Pathway figure: Combination therapies for MPNSTs targeting RABL6A-RB1 signaling
Paper: Combination therapies for MPNSTs targeting RABL6A-RB1 signaling. Jordan L. Kohlmeyer, et al. Oncotarget. 2021 Jan 5;12(1):10-14. PMC7800773, F1
Candidate Homo sapiens genes, from OCR of the figure and alias matching: CDK2, CDK6, CDK4, RB1

Caption: The central regulators of the RB1 tumor suppressor are highlighted in the gray box. Representative inhibitors of the indicated kinases are depicted in red. RABL6A inhibits RB1 by reducing the CDK inhibitor, p27, and activating MEK and Myc. Arrows, activating events; perpendicular bars, inhibitory events.
